L-isoleucine biosynthesis in Pseudomonas syringae pv. tomato (strain ATCC BAA-871 / DC3000)

Class: Amino-acid biosynthesis

Sub-pathway: L-isoleucine from 2-oxobutanoate
Step 2 of 4: Ketol-acid reductoisomerase (NADP(+)), gene ilvC (PSPTO_0983), UniProt Q888N4, EC 1.1.1.86
  (2R)-2,3-dihydroxy-3-methylbutanoate + NADP(+) = (2S)-2-acetolactate + NADPH + H(+) [RHEA:22068]
  (2R,3R)-2,3-dihydroxy-3-methylpentanoate + NADP(+) = (S)-2-ethyl-2-hydroxy-3-oxobutanoate + NADPH + H(+) [RHEA:13493]
  Cofactors: Mg(2+)
  Evidence for the pathway: by sequence model
Step 3 of 4: Dihydroxy-acid dehydratase, gene ilvD (PSPTO_5057), UniProt Q87V83, EC 4.2.1.9
  (2R)-2,3-dihydroxy-3-methylbutanoate => 3-methyl-2-oxobutanoate + H2O [RHEA:24809]
  (2R,3R)-2,3-dihydroxy-3-methylpentanoate => (S)-3-methyl-2-oxopentanoate + H2O [RHEA:27694]
  Cofactors: [2Fe-2S] cluster, Mg(2+)
  Function: Functions in the biosynthesis of branched-chain amino acids. Catalyzes the dehydration of (2R,3R)-2,3-dihydroxy-3-methylpentanoate (2,3-dihydroxy-3-methylvalerate) into 2-oxo-3-methylpentanoate (2-oxo-3-methylvalerate) and of (2R)-2,3-dihydroxy-3-methylbutanoate (2,3-dihydroxyisovalerate) into 2-oxo-3-methylbutanoate (2-oxoisovalerate), the penultimate precursor to L-isoleucine and L-valine, respectively.
  Evidence for the pathway: by sequence model
